MNXR147861: alkene,NADH:oxygen oxidoreductase (hydroxylating)

Reaction: NADH (MNXM10) + H(+) (MNXM1) + ethene-1,2-diyl group (MNXM726406) + O2 (MNXM735438) = an epoxide + NAD(+) (MNXM8) + H2O (WATER)
Mass and charge balanced.
EC numbers: 1.14.13.25 (methane monooxygenase (soluble))

The same reaction in each source database:
- KEGG R02823 (alkene,NADH:oxygen oxidoreductase (hydroxylating)): Alkene + Oxygen + NADH + H+ <=> Epoxide + NAD+ + H2O
